Organism: Mus musculus
Source: TRRUST v2
Content: regulatory links found by sentence-based text mining and checked by hand

Activated targets (1):
- Nfkb1 (nuclear factor of kappa light polypeptide gene enhancer in B cells 1, p105): PMID 18355446

Transcription factor: Cd7 (CD7 antigen)
